Organism: Escherichia coli O157:H7

Sub-pathway: N-acetyl-alpha-D-glucosamine 1-phosphate from alpha-D-glucosamine 6-phosphate (route II)
Step 2 of 2: Bifunctional protein GlmU, gene glmU (Z5228), UniProt P0ACC8, EC 2.7.7.23, 2.3.1.157
  alpha-D-glucosamine 1-phosphate + acetyl-CoA = N-acetyl-alpha-D-glucosamine 1-phosphate + CoA + H(+) [RHEA:13725]
  N-acetyl-alpha-D-glucosamine 1-phosphate + UTP + H(+) = UDP-N-acetyl-alpha-D-glucosamine + diphosphate [RHEA:13509]
  Cofactors: Mg(2+)
  Location: Cytoplasm
  Function: Catalyzes the last two sequential reactions in the de novo biosynthetic pathway for UDP-N-acetylglucosamine (UDP-GlcNAc). The C-terminal domain catalyzes the transfer of acetyl group from acetyl coenzyme A to glucosamine-1-phosphate (GlcN-1-P) to produce N-acetylglucosamine-1-phosphate (GlcNAc-1-P), which is converted into UDP-GlcNAc by the transfer of uridine 5-monophosphate (from uridine 5-triphosphate), a reaction catalyzed by the N-terminal domain.
  Evidence for the pathway: by sequence model

Sub-pathway: UDP-N-acetyl-alpha-D-glucosamine from N-acetyl-alpha-D-glucosamine 1-phosphate
Step 1 of 1: Bifunctional protein GlmU, gene glmU (Z5228), UniProt P0ACC8, EC 2.7.7.23, 2.3.1.157
  alpha-D-glucosamine 1-phosphate + acetyl-CoA = N-acetyl-alpha-D-glucosamine 1-phosphate + CoA + H(+) [RHEA:13725]
  N-acetyl-alpha-D-glucosamine 1-phosphate + UTP + H(+) = UDP-N-acetyl-alpha-D-glucosamine + diphosphate [RHEA:13509]
  Cofactors: Mg(2+)
  Location: Cytoplasm
  Function: Catalyzes the last two sequential reactions in the de novo biosynthetic pathway for UDP-N-acetylglucosamine (UDP-GlcNAc). The C-terminal domain catalyzes the transfer of acetyl group from acetyl coenzyme A to glucosamine-1-phosphate (GlcN-1-P) to produce N-acetylglucosamine-1-phosphate (GlcNAc-1-P), which is converted into UDP-GlcNAc by the transfer of uridine 5-monophosphate (from uridine 5-triphosphate), a reaction catalyzed by the N-terminal domain.
  Evidence for the pathway: by sequence model

Pathway: UDP-N-acetyl-alpha-D-glucosamine biosynthesis (nucleotide-sugar biosynthesis) in Escherichia coli O157:H7.
